2,4,6-tri-tert-butylphenol
Homo sapiens, Comparative Toxicogenomics Database, MeSH C019584

Effects on cell and tissue processes:
- 2,4,6-tri-tert-butylphenol affects cellular triglyceride homeostasis, in Placenta, Cell Line, Tumor (PMID 30247713)
